Organism: Escherichia coli O127:H6 (strain E2348/69 / EPEC)

Member: GTP 3',8-cyclase, gene moaA (E2348C_0733), UniProt B7ULX8, EC 4.1.99.22
  GTP + AH2 + S-adenosyl-L-methionine = (8S)-3',8-cyclo-7,8-dihydroguanosine 5'-triphosphate + 5'-deoxyadenosine + L-methionine + A + H(+) [RHEA:49576]
  Cofactors: [4Fe-4S] cluster
  Function: Catalyzes the cyclization of GTP to (8S)-3',8-cyclo-7,8-dihydroguanosine 5'-triphosphate.
  Evidence for the pathway: by sequence model
Member: Cyclic pyranopterin monophosphate synthase, gene moaC (E2348C_0735), UniProt B7ULY0, EC 4.6.1.17
  (8S)-3',8-cyclo-7,8-dihydroguanosine 5'-triphosphate = cyclic pyranopterin phosphate + diphosphate [RHEA:49580]
  Function: Catalyzes the conversion of (8S)-3',8-cyclo-7,8-dihydroguanosine 5'-triphosphate to cyclic pyranopterin monophosphate (cPMP).
  Evidence for the pathway: by sequence model

Pathway: molybdopterin biosynthesis (cofactor biosynthesis) in Escherichia coli O127:H6 (strain E2348/69 / EPEC).
